Organism: Hordeum vulgare (Barley)

Member: Acyl carrier protein 1, chloroplastic, gene ACL1.1, UniProt P02902
  Location: Plastid, chloroplast
  Function: Carrier of the growing fatty acid chain in fatty acid biosynthesis.
Member: Acyl carrier protein 2, chloroplastic, gene ACL1.2, UniProt P08817
  Location: Plastid, chloroplast
  Function: Carrier of the growing fatty acid chain in fatty acid biosynthesis.
Member: Acyl carrier protein 3, chloroplastic, gene ACL1.3, UniProt P15543
  Location: Plastid, chloroplast
  Function: Carrier of the growing fatty acid chain in fatty acid biosynthesis.

Pathway: fatty acid biosynthesis (lipid metabolism) in Hordeum vulgare (Barley).
